# solute carrier family 7 (cationic amino acid transporter), member 14
KEGG ortholog K13871
Symbol: SLC7A14

[Diseases]
- Retinitis pigmentosa (H00527)

[Functional classification]
- KEGG Orthology (KO) > Brite Hierarchies > Protein families: metabolism > Protein phosphatases and associated proteins
- KEGG Orthology (KO) > Brite Hierarchies > Protein families: signaling and cellular processes > Transporters
- Protein phosphatases and associated proteins > Protein serine/threonine phosphatases > Phosphoprotein phosphatases (PPPs) > Protein phosphatase-1 > PP1-interacting proteins (PIPs)
- Transporters > Solute carrier family (SLC) > SLC7: Cationic amino acid transporter/glycoprotein-associated

[Genes in model organisms]
- Homo sapiens (human): SLC7A14
- Mus musculus (house mouse): Slc7a14
- Drosophila melanogaster (fruit fly): CG12531
- Rattus norvegicus (rat): Slc7a14
- Danio rerio (zebrafish): slc7a14b, slc7a14a

[Cross-references]
- TC: 2.A.3.3.7

[References]
- Closs EI et al. Structure and function of cationic amino acid transporters (CATs). J Membr Biol 213:67-77 (2006) doi:10.1007/s00232-006-0875-7
- Jaenecke I et al. A chimera carrying the functional domain of the orphan protein SLC7A14 in the backbone of SLC7A2 mediates trans-stimulated arginine transport. J Biol Chem 287:30853-60 (2012) doi:10.1074/jbc.M112.350322
